A KEGG ortholog group

Functional classification
  KEGG Orthology (KO) > Not Included in Pathway or Brite > Poorly characterized > Function unknown

The ortholog described above: uncharacterized protein
KEGG ortholog K09928

Genes in model organisms
  Pseudomonas aeruginosa PAO1: PA2985
  Synechocystis sp. PCC 6803: sll0298

Cross-references
  COG: COG3216
